Text mining of the figure suggests these Homo sapiens genes: APLN, STOM, CAV1, CAV2, CAV3, BCR, CD38

Caption: Differentially expressed genes within a calcium signaling network in old versus young left atrium; network identified by pathway analysis (Ariadne). p = 0.009 for old versus young left atrial tissue with respect to the gene network shown (n = 3–5).
Paper: NHE Isoform Switching and KChIP2 Upregulation in Aging Porcine Atria. Ritu Kant, et al. PLoS One. 2013;8(12):e82951. PMC3871617, F5
Pathway figure: NHE Isoform Switching and KChIP2 Upregulation in Aging Porcine Atria
